Receptor: PRK5
Organism: Arabidopsis thaliana
Protein name: Pollen receptor-like kinase 5

Ligands in cell-cell communication lists:
- AT1G24140: listed by PlantPhoneDB; from orthologs
- AT1G59970: listed by PlantPhoneDB; from orthologs
- GRI (Protein GRIM REAPER): listed by PlantPhoneDB; from STRING; from BIOGRID
- MMP: listed by PlantPhoneDB; from orthologs